Relations of Homo sapiens RND3 in PhosphoSitePlus, through Pathway Commons

RND3 has its phosphorylation controlled by PRKCZ [PMID 23622247, 32041905]; ROCK1 [PMID 15775972, 21712546, 23622247, 24719451, 32041905]; TAOK1 [PMID 23622247, 24719451, 32041905]; TAOK2 [PMID 23622247, 24719451, 32041905].